Reaction: CO2 (MNXM13) + 4-methylphenol (MNXM828) = 4-acetoxyphenol (MNXM735207)
Mass and charge balanced.

The same reaction in each source database:
- SABIO-RK: H+ + 4-Hydroxyphenylacetate = CO2 + 4-Cresol

Names: 4-hydroxyphenylacetate decarboxylase
EC numbers: 4.1.1.83 (4-hydroxyphenylacetate decarboxylase)
Source identifiers: SABIO-RK 8613
MetaNetX MNXR110984
